MKS1 (Homo sapiens): relations recorded in Comparative Toxicogenomics Database
Pathway Commons computed the links between genes from records about chemicals. Many just mean that two genes share a chemical or a treatment in the cited papers.

MKS1 is affected by 17beta-estradiol [PMID 22574217]; CGP 52608 [PMID 28238834]; Resveratrol [PMID 23557933]; acrolein [PMID 32699268]; acrylamide [PMID 32763439]; all-trans-retinoic acid [PMID 33167477]; alpha-pinene [PMID 32699268]; benzo[a]pyrene [PMID 27901495]; calcitriol [PMID 21592394]; copper(II) sulfate [PMID 19549813]; hydralazine [PMID 17183730]; leflunomide [PMID 28988120]; methylmercury chloride [PMID 28001369]; ozone [PMID 32699268]; testosterone [PMID 21592394]; valproic acid [PMID 17183730]; volatile organic compound [PMID 32699268].
MKS1 is in a complex with RORA.